RHEA:37179: 1-(6Z,9Z,12Z-octadecatrienoyl)-sn-glycero-3-phosphate + (9Z)-octadecenoyl-CoA = (6Z,9Z,12Z)-octadecatrienoyl-2-(9Z)-octadecenoyl-sn-glycero-3-phosphate + CoA

Left side:
- 1-(6Z,9Z,12Z-octadecatrienoyl)-sn-glycero-3-phosphate [γ-linolenoyl-sn-glycero-3-phosphate(2−)]: CHEBI:74581; formula C21H35O7P, charge -2; SMILES CCCCC/C=C\C/C=C\C/C=C\CCCCC(=O)OC[C@@H](O)COP(=O)([O-])[O-]
- (9Z)-octadecenoyl-CoA [oleoyl-CoA(4−)]: CHEBI:57387; formula C39H64N7O17P3S, charge -4; SMILES CCCCCCCC/C=C\CCCCCCCC(=O)SCCNC(=O)CCNC(=O)[C@H](O)C(C)(C)COP(=O)([O-])OP(=O)([O-])OC[C@H]1O[C@@H](n2cnc3c(N)ncnc32)[C@H](O)[C@@H]1OP(=O)([O-])[O-]
Right side:
- (6Z,9Z,12Z)-octadecatrienoyl-2-(9Z)-octadecenoyl-sn-glycero-3-phosphate [1-(γ-linolenoyl)-2-oleoyl-sn-glycero-3-phosphate(2−)]: CHEBI:74582; formula C39H67O8P, charge -2; SMILES CCCCC/C=C\C/C=C\C/C=C\CCCCC(=O)OC[C@H](COP(=O)([O-])[O-])OC(=O)CCCCCCC/C=C\CCCCCCCC
- CoA [coenzyme A(4−)]: CHEBI:57287; formula C21H32N7O16P3S, charge -4; SMILES CC(C)(COP(=O)([O-])OP(=O)([O-])OC[C@H]1O[C@@H](n2cnc3c(N)ncnc32)[C@H](O)[C@@H]1OP(=O)([O-])[O-])[C@@H](O)C(=O)NCCC(=O)NCCS
Reaction SMILES (left to right): CCCCC/C=C\C/C=C\C/C=C\CCCCC(=O)OC[C@@H](O)COP(=O)([O-])[O-].CCCCCCCC/C=C\CCCCCCCC(=O)SCCNC(=O)CCNC(=O)[C@H](O)C(C)(C)COP(=O)([O-])OP(=O)([O-])OC[C@H]1O[C@@H](N2C=NC3=C2N=CN=C3N)[C@H](O)[C@@H]1OP(=O)([O-])[O-]>>CCCCC/C=C\C/C=C\C/C=C\CCCCC(=O)OC[C@H](COP(=O)([O-])[O-])OC(=O)CCCCCCC/C=C\CCCCCCCC.CC(C)(COP(=O)([O-])OP(=O)([O-])OC[C@H]1O[C@@H](N2C=NC3=C2N=CN=C3N)[C@H](O)[C@@H]1OP(=O)([O-])[O-])[C@@H](O)C(=O)NCCC(=O)NCCS
Status: approved, chemically balanced.
Gene Ontology function: GO:0003841 1-acylglycerol-3-phosphate O-acyltransferase activity
Specific form of: a 1-acyl-sn-glycero-3-phosphate + an acyl-CoA = a 1,2-diacyl-sn-glycero-3-phosphate + CoA (RHEA:19709)

Enzymes curated in Swiss-Prot (12 proteins, 8 organisms):
- Homo sapiens (Human): AGPAT2, 1-acyl-sn-glycerol-3-phosphate acyltransferase beta (O15120; physiological direction left-to-right; experimental; PMID:21873652); GPAT3, Glycerol-3-phosphate acyltransferase 3 (Q53EU6; physiological direction left-to-right; experimental; PMID:19318427); AGPAT1, 1-acyl-sn-glycerol-3-phosphate acyltransferase alpha (Q99943; physiological direction left-to-right; experimental; PMID:21873652)
- Bos taurus (Bovine): AGPAT1, 1-acyl-sn-glycerol-3-phosphate acyltransferase alpha (Q95JH2; physiological direction left-to-right; by similarity)
- Danio rerio (Zebrafish) (Brachydanio rerio): gpat3, Glycerol-3-phosphate acyltransferase 3 (Q6DG38; physiological direction left-to-right; by similarity)
- Gallus gallus (Chicken): GPAT3, Glycerol-3-phosphate acyltransferase 3 (Q5ZLL8; physiological direction left-to-right; by similarity)
- Mus musculus (Mouse): Agpat1, 1-acyl-sn-glycerol-3-phosphate acyltransferase alpha (O35083; physiological direction left-to-right; by similarity); Gpat3, Glycerol-3-phosphate acyltransferase 3 (Q8C0N2; physiological direction left-to-right; by similarity); Agpat2, 1-acyl-sn-glycerol-3-phosphate acyltransferase beta (Q8K3K7; physiological direction left-to-right; by similarity)
- Ovis aries (Sheep): AGPAT1, 1-acyl-sn-glycerol-3-phosphate acyltransferase alpha (Q95JH0; physiological direction left-to-right; by similarity)
- Rattus norvegicus (Rat): Gpat3, Glycerol-3-phosphate acyltransferase 3 (Q4V8J4; physiological direction left-to-right; by similarity)
- Xenopus laevis (African clawed frog): gpat3, Glycerol-3-phosphate acyltransferase 3 (Q68F37; physiological direction left-to-right; by similarity)

Literature: PMID:21873652, PMID:19318427
